UFD1L: innate immunity interactions
Curated in InnateDB. Organism: Homo sapiens.

- ADRB2 physically associates with UFD1L (physical association). coimmunoprecipitation, epithelial cell, embryonic kidney cell line, PMID 23798571
- SUZ12 physically associates with UFD1L (physical association). anti bait coimmunoprecipitation, epithelial cell, prostate gland, PMID 24457600